ScrR regulon
Lactobacillus johnsonii NCC 533, RegPrecise 3

Biological process: Sucrose utilization
Effector: Sucrose-6-phosphate
Regulator family: LacI
Regulator locus tag: LJ0517
Regulog: ScrR - Lactobacillaceae
Regulator type: Transcription factor
Regulation mode: repressor
Size: 3 genes in 2 operons
Method: comparative genomics reconstruction; positions are relative to the first gene's start codon

Regulated operons:
Operon scrA
  Sites: TATGTCAAACGAATAACAGT at -168 (score 5.7); TATGATAAGCGCTTGACATA at -91 (score 6.1)
  scrA (LJ0519): Sucrose-specific PTS system, EIIABC component (EC 2.7.1.69)
Operon scrB-scrR
  Sites: TATGTCAAGCGCTTATCATA at -164 (score 5.9); ACTGTTATTCGTTTGACATA at -87 (score 5.3)
  scrB (LJ0518): Sucrose-6-phosphate hydrolase (EC 3.2.1.26)
  scrR (LJ0517): Sucrose utilization transcriptional regulator ScrR, LacI family
